Organism: Homo sapiens

Steps in order:

1. Plexin-A1-4 binds NRP1
The best characterized receptors for mediating semaphorin signaling are members of the neuropilin and plexin families of transmembrane proteins. Neuropilins form complexes with Plexin-A which in turn can act as a signaling moiety. Also, when complexed with neuropilin-1, plexin-A1 can associate directly with the FERM domain containing guanine nucleotide exchange factor (GEF) FARP2. FARP2 exerts GEF activity for Rac but not Cdc42 and Rho.
Inputs: FARP2 [cytosol] + Plexin-A1-4:FYN [plasma membrane] + NRP1 [plasma membrane]
Outputs: NRP1:PlexinA1-4:FARP2:FYN [plasma membrane]
Where:
  Plexin-A1-4:FYN = complex of Fyn, Plexin-A1-4
  Plexin-A1-4 = any of PLXNA1, PLXNA2, PLXNA3, PLXNA4
  NRP1:PlexinA1-4:FARP2:FYN = complex of Plexin-A1-4:FYN:FARP2, NRP1
  Plexin-A1-4:FYN:FARP2 = complex of FARP2, Plexin-A1-4:FYN
References, PMID: 10520994
Leads to: step 2

2. Sema3A binds Nrp-1 bound to PlexinA
Although neuropilin-1 is required for Sema-3A action, it is incapable of transmitting a Sema-3A signal to the growth cone interior. The function of Sema-3A is mediated by Plexins. Sema-3A binds with high affinity to Plexin when the latter is complexed with Neuropilin-1.
Plexin-A1 is known to act as an R-Ras GAP (GTPase activating protein) when bound by Sema-3A. Plexin's GAP activity is regulated by FARP2 mediated Rac1 activation. Sema-3A binding to neuropilin-1/Plexin-A1 seems to induce a conformational change of plexin-A1 necessary for releasing FARP2. This suggests that neuropilin1 is required not only for ligand binding, but also for signaling, by modulating the interaction of FARP2 with plexin-A1.
Inputs: NRP1:PlexinA1-4:FARP2:FYN [plasma membrane] + Sema3A dimer [extracellular region]
Outputs: Sema3A:Nrp-1:Plexin A:Fyn [plasma membrane] + FARP2 [cytosol]
Where:
  Sema3A dimer = complex of 2 SEMA3A
  Sema3A:Nrp-1:Plexin A:Fyn = complex of Sema3A dimer, NRP1:Plexin-A1-4:FYN
  NRP1:Plexin-A1-4:FYN = complex of Fyn, Plexin-A1-4, NRP1
References, PMID: 10679438, 16286926
Leads to: step 3, step 8

3. Phosphorylation of Plexin-A
Sema3A binding to Neuropilin-1:Plexin-A complex results in conformational change of plexin-A and this conformational change permits Fes nonreceptor tyrosine kinase to bind and phosphorylate Plexin-A. The specific tyrosine residues phosphorylated in the cytoplasmic domain of plexins in response to semaphorin stimulation have not yet been identified.
Inputs: Sema3A:Nrp-1:Plexin A:Fyn [plasma membrane] + FES [cytosol] + ATP [cytosol]
Outputs: ADP [cytosol] + Sema3A:NRP-1:pPlexin-A:Fyn:Fes [plasma membrane]
Enzyme or catalyst: FES [cytosol], protein tyrosine kinase activity (EC 2.7.10.2)
Where:
  Sema3A:NRP-1:pPlexin-A:Fyn:Fes = complex of Sema3A:NRP-1:pPlexin-A:fyn, FES
  Sema3A:NRP-1:pPlexin-A:fyn = complex of NRP1:p-Plexin-A1-4:FYN, Sema3A dimer
  NRP1:p-Plexin-A1-4:FYN = complex of p-Plexin-A1-4, Fyn, NRP1
  p-Plexin-A1-4 = any of p-Y-PLXNA1, p-Y-PLXNA2, p-Y-PLXNA3, p-Y-PLXNA4
  p-Y-PLXNA1: with O4'-phospho-L-tyrosine
  p-Y-PLXNA2: with O4'-phospho-L-tyrosine
  p-Y-PLXNA3: with O4'-phospho-L-tyrosine
  p-Y-PLXNA4: with O4'-phospho-L-tyrosine
References, PMID: 12093729, 18660749
Leads to: step 4

4. Activation of Rac1 by FARP2
Sema3A-mediated dissociation of FARP2 from Plexin-A is followed by activation of Rac1 by the GEF activity of released FARP2.
FARP2 is critical for Sema3A-mediated axonal repulsion through two independent downstream signaling pathways. Sema3A mediated disassociation of FARP2 from Plexin-A is followed by activation of Rac by GEF activity of released FARP2, binding of Rnd1 to plexin-A and down regulation of R-Ras by GAP activity of plexin-A.
Inputs: GTP [cytosol] + RAC1:GDP [cytosol]
Outputs: RAC1:GTP [plasma membrane] + GDP [cytosol]
Enzyme or catalyst: FARP2 [cytosol], guanyl-nucleotide exchange factor activity
Where:
  RAC1:GDP = complex of GDP, RAC1
  RAC1:GTP = complex of GTP, RAC1
References, PMID: 17607942, 16286926
Leads to: step 5

5. Rac1 binds PlexinA
Active Rac1 associates directly with Plexin-A1 in the linker region separating Plexin-A1's cytoplasmic GAP domains. Rac1 association relieves an inhibitory intramolecular interaction between the two Plexin-A1 GAP domains C1 and C2.
Inputs: RAC1:GTP + Sema3A:NRP-1:pPlexin-A:Fyn:Fes
Outputs: Sema3A:Nrp-1:pPlexinA:Fyn:Fes:Rac-1-GTP
Location: plasma membrane
Where:
  Sema3A:Nrp-1:pPlexinA:Fyn:Fes:Rac-1-GTP = complex of RAC1:GTP, Sema3A:NRP-1:pPlexin-A:Fyn:Fes
References, PMID: 15187088
Follows, from another pathway: Activation of RAC1 by the PXN:CRK complex
Leads to: step 6

6. Recruitment of Rnd1 to Plexin A
Binding of Sema3A to the Neuropilin-1-Plexin-A receptor complex results in the recruitment of Rnd1 to the cytoplasmic linker region of Plexin-A. Rnd1 activates the cytoplasmic GTPase signaling domain of Plexin-A.
Inputs: RND1:GTP + Sema3A:Nrp-1:pPlexinA:Fyn:Fes:Rac-1-GTP
Outputs: Sema3A:Nrp-1:pPlexinA:Fyn:Fes:Rac-1-GTP:Rnd1
Location: plasma membrane
Where:
  RND1:GTP = complex of GTP, RND1
  Sema3A:Nrp-1:pPlexinA:Fyn:Fes:Rac-1-GTP:Rnd1 = complex of RND1:GTP, Sema3A:Nrp-1:pPlexinA:Fyn:Fes:Rac-1-GTP
Leads to: step 7
Leads on, in another pathway, to: Inactivation of R-Ras by Sema4D-Plexin-B1 GAP activity

7. Inactivation of R-Ras by Sema3A-Plexin-A GAP activity
Plexin-A's are GAPs for the Ras family GTPase R-Ras. On stimulation with Rnd-1, plexin-A directly and specifically down regulates R-Ras activity. R-Ras activity is critical for PI3K activation and ECM-mediated beta1 integrin activation and cell migration. Inactivation of R-Ras by Sema3A/Plexin-A1 reduces integrin-mediated adhesions. It has been suggested that the final step in the Sema3A repulsive signaling pathway is inhibition of integrin activity. Reduced integrin activity allows detachment from the substratum and subsequent cell retraction.
Inputs: R-Ras-GTP [plasma membrane]
Outputs: R-Ras-GDP [plasma membrane] + Pi [cytosol]
Enzyme or catalyst: Sema3A:Nrp-1:pPlexinA:Fyn:Fes:Rac-1-GTP:Rnd1 [plasma membrane], GTPase activator activity (active unit: Plexin-A1-4)
Where:
  R-Ras-GTP = complex of GTP, RRAS
  R-Ras-GDP = complex of RRAS, GDP

8. Inhibition of integrin activation by sequestering PIP5KIgamma
Sema3A also mediates integrin inhibition by a mechanism involving PIPKI gamma 661, a phosphatidylinositol kinase that participates in integrin mediated focal adhesion assembly. The binding of talin to beta-integrin is required for integrin activation and is strengthened by PtdIns(4,5)P(2). PIPKI gamma 661, an enzyme that makes PtdIns(4,5)P(2), is targeted to focal adhesions by an association with talin. Sema3A induced dissociation of FARP2 from Plexin-A1 stimulates an interaction between FARP2 and PIPKI gamma 661. FARP2 inhibits PIPK gamma 661's kinase activity, and thus inhibits integrin mediated adhesion.
Inputs: PIP5K1gamma:Talin-1 + FARP2
Outputs: TLN1 + FARP2:PIP5KIgamma
Location: cytosol
Where:
  PIP5K1gamma:Talin-1 = complex of PIP5K1C, TLN1
  FARP2:PIP5KIgamma = complex of PIP5K1C, FARP2
References, PMID: 16930978, 10934324, 16286926, 12422220

Participating genes (14): FARP2, FES, FYN, NRP1, PIP5K1C, PLXNA1, PLXNA2, PLXNA3, PLXNA4, RAC1, RND1, RRAS, SEMA3A, TLN1

Pathway: SEMA3A-Plexin repulsion signaling by inhibiting Integrin adhesion
Reactome R-HSA-399955

Part of: Semaphorin interactions

Sema3A, a prototypical semaphorin, acts as a chemorepellent or a chemoattractant for axons by activating a receptor complex comprising neuropilin-1 as the ligand-binding subunit and plexin-A1 as the signal-transducing subunit. Sema3A inhibits cell migration by inhibiting integrin ligand-binding activity.
References, PMID: 18374575, 18580951, 16930978, 16286926